Paradigm-shifting roles of caspase-3 in cancer: from death towards resuscitation
The paradigm-shifting roles of caspase-3 in cancer: from death towards resuscitation. Xiao Feng, et al. Cancer Cell Int. 2026;26(NA). PMC12910979, F2

Non-apoptotic signaling pathways relying on caspase-3 activity in diverse pathophysiological scenarios

Automatic matches of the figure's words to Homo sapiens gene names (unchecked): YAP1, ROCK1, CRK, MAPK14, MAPK1, AIMP2, GRAP2, AHSA1, POLDIP2, MAPK11, MAPK12, MAPK13, DUSP8, AKT1, AKT2, AKT3, DHH, IHH, SHH, TNFSF11, VEGFA, VEGFB, VEGFC, VEGFD, PGF, PLA2G6, CCN2
